Coenzyme A biosynthesis in Streptococcus mutans serotype c (strain ATCC 700610 / UA159)

Class: Cofactor biosynthesis

Sub-pathway: CoA from (R)-pantothenate
Step 1 of 5: Pantothenate kinase, gene coaA (SMU_1126), UniProt Q8DU31, EC 2.7.1.33
  (R)-pantothenate + ATP = (R)-4'-phosphopantothenate + ADP + H(+) [RHEA:16373]
  Location: Cytoplasm
  Evidence for the pathway: by sequence model
Step 3 of 5: Probable phosphopantothenoylcysteine decarboxylase, gene coaC (SMU_1075), UniProt Q54433, EC 4.1.1.36
  N-[(R)-4-phosphopantothenoyl]-L-cysteine + H(+) = (R)-4'-phosphopantetheine + CO2 [RHEA:16793]
  Cofactors: FMN
  Function: Catalyzes the decarboxylation of 4'-phosphopantothenoylcysteine to 4'-phosphopantetheine.
Step 4 of 5: Phosphopantetheine adenylyltransferase, gene coaD (SMU_517), UniProt Q8DVH2, EC 2.7.7.3
  (R)-4'-phosphopantetheine + ATP + H(+) = 3'-dephospho-CoA + diphosphate [RHEA:19801]
  Cofactors: Mg(2+)
  Location: Cytoplasm
  Evidence for the pathway: by sequence model
Step 5 of 5: Dephospho-CoA kinase, gene coaE (SMU_1613c), UniProt Q8DSZ0, EC 2.7.1.24
  3'-dephospho-CoA + ATP = ADP + CoA + H(+) [RHEA:18245]
  Location: Cytoplasm
  Function: Catalyzes the phosphorylation of the 3'-hydroxyl group of dephosphocoenzyme A to form coenzyme A.
  Evidence for the pathway: by sequence model
